MNXR96301: SA biomass only amino acids

Reaction: H2O (WATER) = BIOMASS + 6.6 L-alanine (MNXM1105732) + 5.21 L-leucine (MNXM1106761) + 1.45 L-histidine (MNXM1107769) + 4.48 L-asparagine (MNXM1107821) + 2.12 L-proline (MNXM114) + 5.45 L-lysine (MNXM1364268) + 4.48 L-aspartate (MNXM1364497) + 2.54 L-threonine (MNXM142) + 4.12 L-valine (MNXM199) + 3.51 glycine (MNXM29) + 8.72 L-glutamine (MNXM37) + 4.06 L-isoleucine (MNXM728337) + 2.6 L-serine (MNXM737787) + 0.79 L-cysteine (MNXM738068) + 1.94 L-methionine (MNXM738804) + 3.88 L-arginine (MNXM739527) + 8.72 L-glutamate (MNXM741173) + 1.27 L-tryptophan (MNXM741553) + 3.33 L-phenylalanine (MNXM741664) + 2.3 L-tyrosine (MNXM76)
Not balanced or not checked.
Compounds:
- H2O (WATER; mnx:WATER), H2O, charge 0, SMILES [H]O[H]
- BIOMASS (BIOMASS; mnx:BIOMASS)
- L-alanine (MNXM1105732; chebi:57972), C3H7NO2, charge 0, SMILES C[C@H]([NH3+])C(=O)[O-]
- L-leucine (MNXM1106761; chebi:57427), C6H13NO2, charge 0, SMILES CC(C)C[C@H]([NH3+])C(=O)[O-]
- L-histidine (MNXM1107769; chebi:57595), C6H9N3O2, charge 0, SMILES [NH3+][C@@H](CC1=CNC=N1)C(=O)[O-]
- L-asparagine (MNXM1107821; chebi:58048), C4H8N2O3, charge 0, SMILES NC(=O)C[C@H]([NH3+])C(=O)[O-]
- L-proline (MNXM114; chebi:60039), C5H9NO2, charge 0, SMILES O=C([O-])[C@@H]1CCC[NH2+]1
- L-lysine (MNXM1364268; chebi:32551), C6H15N2O2, charge 1, SMILES [NH3+]CCCC[C@H]([NH3+])C(=O)[O-]
- L-aspartate (MNXM1364497; chebi:29991), C4H6NO4, charge -1, SMILES [NH3+][C@@H](CC(=O)[O-])C(=O)[O-]
- L-threonine (MNXM142; chebi:57926), C4H9NO3, charge 0, SMILES C[C@@H](O)[C@H]([NH3+])C(=O)[O-]
- L-valine (MNXM199; chebi:57762), C5H11NO2, charge 0, SMILES CC(C)[C@H]([NH3+])C(=O)[O-]
- glycine (MNXM29; chebi:57305), C2H5NO2, charge 0, SMILES [NH3+]CC(=O)[O-]
- L-glutamine (MNXM37; chebi:58359), C5H10N2O3, charge 0, SMILES NC(=O)CC[C@H]([NH3+])C(=O)[O-]
- L-isoleucine (MNXM728337; chebi:58045), C6H13NO2, charge 0, SMILES CC[C@H](C)[C@H]([NH3+])C(=O)[O-]
- L-serine (MNXM737787; chebi:33384), C3H7NO3, charge 0, SMILES [NH3+][C@@H](CO)C(=O)[O-]
- L-cysteine (MNXM738068; chebi:35235), C3H7NO2S, charge 0, SMILES [NH3+][C@@H](CS)C(=O)[O-]
- L-methionine (MNXM738804; chebi:57844), C5H11NO2S, charge 0, SMILES CSCC[C@H]([NH3+])C(=O)[O-]
- L-arginine (MNXM739527; chebi:32682), C6H15N4O2, charge 1, SMILES NC(=[NH2+])NCCC[C@H]([NH3+])C(=O)[O-]
- L-glutamate (MNXM741173; chebi:29985), C5H8NO4, charge -1, SMILES [NH3+][C@@H](CCC(=O)[O-])C(=O)[O-]
- L-tryptophan (MNXM741553; chebi:57912), C11H12N2O2, charge 0, SMILES [NH3+][C@@H](CC1=CNC2=C1C=CC=C2)C(=O)[O-]
- L-phenylalanine (MNXM741664; chebi:58095), C9H11NO2, charge 0, SMILES [NH3+][C@@H](CC1=CC=CC=C1)C(=O)[O-]
- L-tyrosine (MNXM76; chebi:58315), C9H11NO3, charge 0, SMILES [NH3+][C@@H](CC1=CC=C(O)C=C1)C(=O)[O-]

The same reaction in each source database:
- BiGG BIOMASS_SA_only_AA (SA biomass only amino acids): H2O H2O = BIOMASS + 6.6 L-Alanine + 3.88 L-Arginine + 4.48 L-Asparagine + 4.48 L-Aspartate + 0.79 L-Cysteine + 8.72 L-Glutamine + 8.72 L-Glutamate + 3.51 Glycine + 1.45 L-Histidine + 4.06 L-Isoleucine + 5.21 L-Leucine + 5.45 L-Lysine + 1.94 L-Methionine + 3.33 L-Phenylalanine + 2.12 L-Proline + 2.6 L-Serine + 2.54 L-Threonine + 1.27 L-Tryptophan + 2.3 L-Tyrosine + 4.12 L-Valine
